MNXR199463: reaction in the MetaNetX namespace

Reaction: (3R)-3-isocyanylbutanoyl-AMP + a soluble [acyl-carrier protein] = a (3R)-3-isocyanobutanoyl-[acp] + H(+) + AMP
Mass and charge balanced.
EC numbers: 6.3.2

The same reaction in each source database:
- MetaCyc RXN-22670: ((R)-3-isocyanylbutanoyl)adenylate + a soluble [acyl-carrier protein] => a (3R)-3-isocyanobutanoyl-[acp] + AMP + H+
